Relations of Homo sapiens NDUFA2 in Recon X, through Pathway Commons
Pathway Commons derived these pairs by rule from the database's reactions. Any PMIDs belong to those reactions, and may not test the pair.

NDUFA2 catalyses a step that follows the step catalysed by ABAT [PMID 2925663, 7721088, 8155713, 8269919, 8786138, 9417993 and 1 more]; ALDH1B1 [PMID 7180843, 10453733, 11047755, 19185523, 19185524]; ALDH2 [PMID 7180843, 10453733, 11047755, 19185523, 19185524]; ALDH3A2 [PMID 7180843, 10453733, 11047755, 19185523, 19185524]; ALDH7A1 [PMID 7180843, 10453733, 11047755, 19185523, 19185524]; ALDH9A1 [PMID 7180843, 10453733, 11047755, 19185523, 19185524]; CFAP410 [PMID 340460, 2115809, 2923620, 3338458, 7180843, 8401296 and 8 more]; COQ3 [PMID 1965190, 7180843, 7380842, 10777520, 11051212, 19185523 and 1 more]; ENTPD1 [PMID 3081514, 7180843, 19185523, 19185524]; ENTPD3 [PMID 3081514, 7180843, 19185523, 19185524]; ENTPD8 [PMID 3081514, 7180843, 19185523, 19185524]; LEFTY1 [PMID 3597357, 7180843, 9214289, 19185523, 19185524]; MARK1 [PMID 340460, 2115809, 2923620, 3338458, 7180843, 8401296 and 8 more]; PFKL [PMID 340460, 2115809, 2923620, 3338458, 7180843, 8401296 and 8 more]; PFKM [PMID 340460, 2115809, 2923620, 3338458, 7180843, 8401296 and 8 more]; PFKP [PMID 340460, 2115809, 2923620, 3338458, 7180843, 8401296 and 8 more]; PYCR1 [PMID 3597357, 7180843, 9214289, 19185523, 19185524]; PYCR2 [PMID 3597357, 7180843, 9214289, 19185523, 19185524]; PYCR3 [PMID 3597357, 7180843, 9214289, 19185523, 19185524]; VNN1 [PMID 7180843, 10453733, 11047755, 19185523, 19185524]; VNN2 [PMID 7180843, 10453733, 11047755, 19185523, 19185524]; VNN3P [PMID 7180843, 10453733, 11047755, 19185523, 19185524].
NDUFA2 catalyses a step that precedes the step catalysed by ABAT [PMID 2925663, 7721088, 8155713, 8269919, 8786138, 9417993 and 1 more]; ALDH1B1 [PMID 7180843, 10453733, 11047755, 19185523, 19185524]; ALDH2 [PMID 7180843, 10453733, 11047755, 19185523, 19185524]; ALDH3A2 [PMID 7180843, 10453733, 11047755, 19185523, 19185524]; ALDH7A1 [PMID 7180843, 10453733, 11047755, 19185523, 19185524]; ALDH9A1 [PMID 7180843, 10453733, 11047755, 19185523, 19185524]; CFAP410 [PMID 340460, 2115809, 2923620, 3338458, 7180843, 8401296 and 8 more]; ENTPD1 [PMID 3081514, 7180843, 19185523, 19185524]; ENTPD3 [PMID 3081514, 7180843, 19185523, 19185524]; ENTPD8 [PMID 3081514, 7180843, 19185523, 19185524]; LEFTY1 [PMID 3597357, 7180843, 9214289, 19185523, 19185524]; MARK1 [PMID 340460, 2115809, 2923620, 3338458, 7180843, 8401296 and 8 more]; PFKL [PMID 340460, 2115809, 2923620, 3338458, 7180843, 8401296 and 8 more]; PFKM [PMID 340460, 2115809, 2923620, 3338458, 7180843, 8401296 and 8 more]; PFKP [PMID 340460, 2115809, 2923620, 3338458, 7180843, 8401296 and 8 more]; PYCR1 [PMID 3597357, 7180843, 9214289, 19185523, 19185524]; PYCR2 [PMID 3597357, 7180843, 9214289, 19185523, 19185524]; PYCR3 [PMID 3597357, 7180843, 9214289, 19185523, 19185524]; VNN1 [PMID 7180843, 10453733, 11047755, 19185523, 19185524]; VNN2 [PMID 7180843, 10453733, 11047755, 19185523, 19185524]; VNN3P [PMID 7180843, 10453733, 11047755, 19185523, 19185524].
NDUFA2 controls consumption of 4-Aminobutanoate [PMID 2925663, 8155713, 8269919, 8786138, 9417993]; 4-ammoniobutanal [PMID 2925663, 8155713, 8269919, 8786138, 9417993]; coenzyme Q10 [PMID 7180843, 9878551, 11695836, 12231006, 12837546, 14741580 and 5 more].
NDUFA2 controls production of 4-Aminobutanoate [PMID 2925663, 8155713, 8269919, 8786138, 9417993]; 4-ammoniobutanal [PMID 2925663, 8155713, 8269919, 8786138, 9417993]; ubiquinol-10 [PMID 7180843, 19185523, 19185524].
NDUFA2 is in a complex with NDUFA1 [PMID 12611891, 14681455, 16756485, 16828051, 24344204, 30030361]; NDUFA10 [PMID 12611891, 14681455, 16756485, 16828051, 24344204, 30030361]; NDUFA11 [PMID 12611891, 14681455, 15317750, 16756485, 16828051, 24344204 and 1 more]; NDUFA12 [PMID 12611891, 14681455, 15317750, 16756485, 16828051, 24344204 and 1 more]; NDUFA13 [PMID 12611891, 14681455, 15317750, 16756485, 16828051, 24344204 and 1 more]; NDUFA3 [PMID 12611891, 14681455, 16756485, 16828051, 24344204, 30030361]; NDUFA4 [PMID 12611891]; NDUFA5 [PMID 12611891, 14681455, 15317750, 16756485, 16828051, 24344204 and 1 more]; NDUFA6 [PMID 12611891, 12941961, 14681455, 16756485, 16828051, 24344204 and 1 more]; NDUFA7 [PMID 12611891, 14681455, 15317750, 16756485, 16828051, 24344204 and 1 more]; NDUFA8 [PMID 12611891, 14681455, 16756485, 16828051, 24344204, 30030361]; NDUFA9 [PMID 12611891, 12941961, 14681455, 16756485, 16828051, 24344204 and 1 more]; NDUFAB1 [PMID 12611891, 14681455, 16756485, 16828051, 24344204, 30030361]; NDUFB1 [PMID 12611891, 14681455, 16756485, 16828051, 24344204, 30030361]; NDUFB10 [PMID 12611891, 14681455, 16756485, 16828051, 24344204, 30030361]; NDUFB2 [PMID 12611891, 14681455, 16756485, 16828051, 24344204, 30030361]; NDUFB3 [PMID 12611891, 14681455, 16756485, 16828051, 24344204, 30030361]; NDUFB4 [PMID 12611891, 14681455, 16756485, 16828051, 24344204, 30030361]; NDUFB5 [PMID 12611891, 14681455, 16756485, 16828051, 24344204, 30030361]; NDUFB6 [PMID 12611891, 12941961, 14681455, 16756485, 16828051, 24344204 and 1 more]; NDUFB7 [PMID 12611891, 14681455, 16756485, 16828051, 24344204, 30030361]; NDUFB8 [PMID 12611891, 14681455, 16756485, 16828051, 24344204, 30030361]; NDUFB9 [PMID 12611891, 14681455, 16756485, 16828051, 24344204, 30030361]; NDUFC1 [PMID 12611891, 14681455, 16756485, 16828051, 24344204, 30030361]; NDUFC2 [PMID 12611891, 14681455, 16756485, 16828051, 24344204, 30030361].
NDUFA2 is in a complex with NDUFS1 [PMID 12611891, 14681455, 15317750, 16756485, 16828051, 24344204 and 1 more]; NDUFS2 [PMID 12611891, 12941961, 14681455, 15317750, 16756485, 16828051 and 2 more]; NDUFS3 [PMID 12611891, 12941961, 14681455, 15317750, 16756485, 16828051 and 2 more]; NDUFS4 [PMID 12611891, 12941961, 14681455, 15317750, 16756485, 16828051 and 2 more]; NDUFS5 [PMID 12611891, 12941961, 14681455, 16756485, 16828051, 24344204 and 1 more]; NDUFS6 [PMID 12611891, 14681455, 15317750, 16756485, 16828051, 24344204 and 1 more]; NDUFS7 [PMID 12611891, 12941961, 14681455, 15317750, 16756485, 16828051 and 2 more]; NDUFS8 [PMID 12611891, 14681455, 15317750, 16756485, 16828051, 24344204 and 1 more]; NDUFV1 [PMID 12611891, 14681455, 15317750, 16756485, 16828051, 24344204 and 1 more]; NDUFV2 [PMID 12611891, 12941961, 14681455, 15317750, 16756485, 16828051 and 2 more]; NDUFV3 [PMID 12611891, 14681455, 15317750, 16756485, 16828051, 24344204 and 1 more]; TUSC3.